MNXR173529: 3-hydroxyechinenone,NADH:oxygen 3'-oxidoreductase

Reaction: NADH + H(+) + 3-Hydroxyechinenone + O2 = all-trans-adonixanthin + NAD(+) + H2O
Mass and charge balanced.
EC numbers: 1.14.13.129 (Transferred entry: 1.14.15.24)

The same reaction in each source database:
- ModelSEED rxn15692 (3-hydroxyechinenone,NADH:oxygen 3'-oxidoreductase; R07570): NADH + O2 + H+ + 3-Hydroxyechinenone = H2O + NAD + Adonixanthin
